Organism: Homo sapiens

Regulation collected from pathway and interaction resources:
1. VAV1 (Proto-oncogene vav) activates [this gene product] [ACSN, SIGNOR; PMID 7809090, 10077632, 10646608, 10679059, 10714681, 10849438, 10898494, 11080163, 11526404, 11698448, 11754814, 11994416, 12094222, 12165654, 12186560, 12616499, 12626562, 12740575, 12885870, 12917349, 14764585, 15169881, 16887996, 19909365, 20189481, 22513334, 22786724, 22952938, 23331499, 25355530, 25539813, 26192618, 26552706, 8189062, 8226994, 9438848]
2. ABL1 (Tyrosine-protein kinase ABL1) activates [this gene product] [InnateDB, SIGNOR, SignaLink3; PMID 8647802, 23399893, 23331499, 7926767]
3. SHC1 (SHC-transforming protein 1) activates [this gene product] [HPRD, NetPath, SIGNOR, SPIKE, SignaLink3, Wang; PMID 8995379, 23331499, 8585965]
4. AXL (Tyrosine-protein kinase receptor UFO) activates [this gene product] [SignaLink3; PMID 23331499, 9178760]
5. EGFR (Epidermal growth factor receptor) activates [this gene product] [SignaLink3; PMID 23331499, 8647802]
6. EPHA2 (Ephrin type-A receptor 2) activates [this gene product] [SignaLink3; PMID 12400011, 23331499]
7. ERBB2 (Receptor tyrosine-protein kinase erbB-2) activates [this gene product] [SignaLink3; PMID 23331499, 9710588]
8. FGFR2 (Fibroblast growth factor receptor 2) activates [this gene product] [SignaLink3; PMID 19735729, 23331499]
9. FRS2 (Fibroblast growth factor receptor substrate 2) activates [this gene product] [SIGNOR, SignaLink3; PMID 11997436, 23331499]
10. IRS1 (Insulin receptor substrate 1) activates [this gene product] [SignaLink3; PMID 11897402, 23331499]
11. IRS4 (Insulin receptor substrate 4) activates [this gene product] [SignaLink3; PMID 10594015, 23331499]
12. KIT (Mast/stem cell growth factor receptor Kit) acts on [this gene product] [CancerCellMap, Cui2007, HPRD, InnateDB, NetPath, PhosphoPoint, SPIKE, Wang; PMID 8647802, 16713569]
13. MET (Hepatocyte growth factor receptor) activates [this gene product] [SIGNOR, SignaLink3; PMID 8662889, 23331499]
14. MST1R (Macrophage-stimulating protein receptor) activates [this gene product] [SignaLink3; PMID 23331499, 8918464]
15. NTRK1 (High affinity nerve growth factor receptor) activates [this gene product] [SignaLink3; PMID 11733534, 23331499]
16. PDGFRB (Platelet-derived growth factor receptor beta) activates [this gene product] [SignaLink3; PMID 23331499, 7935391]
17. RET (Proto-oncogene tyrosine-protein kinase receptor Ret) activates [this gene product] [SignaLink3; PMID 23331499, 8183561]
18. TEK (Angiopoietin-1 receptor) activates [this gene product] [SignaLink3; PMID 23331499, 7478529]
19. FYN (Tyrosine-protein kinase Fyn) acts on [this gene product] [HPRD, NetPath, PhosphoPoint; PMID 8995379]
20. LCK (Tyrosine-protein kinase Lck) acts on [this gene product] [HPRD, NetPath, PhosphoPoint; PMID 8995379]
21. E2F1 (Transcription factor E2F1) induces transcription of [this gene product] [HTRI, HTRIdb, DoRothEA confidence D; PMID 12629508]
22. Binding partners, no direction known: EPOR [HPRD, InnateDB, SPIKE; PMID 8647802, 16713569]; FASLG [HPRD, SPIKE; PMID 11741599, 16713569]; INPP5D [SPIKE, Wang; PMID 15456754]; INPPL1 [SPIKE, Wang; PMID 15456754]; KHDRBS1 [HPRD, NetPath; PMID 8995379]; LAT [HINT, HPRD, NetPath, SPIKE; PMID 12186560, 8995379, 9489702, 16713569]; TRIM21 [HuRI, IntAct; PMID 25416956, 32296183]

Intercellular roles and location: intracellular
NetPath pathways: Kit Receptor; T Cell Receptor (TCR)
SignaLink pathways: Receptor tyrosine kinase

Target: GRAP
Identifier: Q13588
Protein name: GRB2-related adapter protein